3-Chloroacrylic Acid: biotransformation pathway (enviPath, EAWAG-BBD)

Biodegradation of both isomers (cis- and trans-) of 3-chloroacrylic acid has been experimentally demonstrated and reported ([http://www.ncbi.nlm.nih.gov/pubmed/1720168|Hartmans et al., 1991]; [http://www.ncbi.nlm.nih.gov/pubmed/1368960|van Hylckama Vlieg and Janssen, 1991]). Burkholderia cepacia strain CAA2, a coryneform bacterium, is able to utilize either isomer as a sole source of carbon and energy. However, two distinct enzymes are employed by the organism in the degradation process (one corresponding to each isomer), rather than a single enzyme with a relaxed substrate specificity. The two articles cited above are in conflict regarding the classification of these enzymes: [http://www.ncbi.nlm.nih.gov/pubmed/1720168|Hartmans et al. 1991] proposes that the inchoative steps are a hydration and a subsequent spontaneous decomposition and thus concludes that the enzyme involved is a hydratase, whereas [http://www.ncbi.nlm.nih.gov/pubmed/1368960|van Hylckama Vlieg and Janssen 1991] points to dehalogenation as the primary function of the enzyme and thus classifies it as a dehalogenase. [http://www.ncbi.nlm.nih.gov/pubmed/9687453|Poelarends et al. (1998)] supports the latter proposition by showing that a trans-specific dehalogenase that is constitutively expressed and an inducible cis-specific dehalogenase are involved in the dechlorination of the 3-chloroacrylic acid isomers by Pseudomonas cichorii 170. We have used dehalogenase for both organisms. The last enzyme in this pathway, malonate semialdehyde decarboxylase, is the first identified decarboxylase in the tautomerase superfamily ([http://www.ncbi.nlm.nih.gov/pubmed/14506256|Poelarends et al., 2003]).